Caption: (A) Biosynthetic pathway of hydroxymalonyl-ACP. The final FAD dependent oxidation step catalyzed by ZmaE may proceed through an endiol intermediate (red), resulting in the loss of stereospecificity at C2 of the final product, hydroxymalonyl-ACP. (B) ZMA PKS/NRPS. Nine extender units are utilized to form the precursor of metabolite A (green), zwittermicin A (red), and metabolite B (blue). Hydroxymalonyl-ACP is recognized by ZmaA (dotted line). Each circle represents a catalytic domain of the PKS/NRPS: C, condensation; A, adenylation; PCP, peptide carrier protein; E, epimerization; KS, ketosynthase; AT, acyltransferase; KR, ketoreductase; ACP, acyl carrier protein; Pr, protease; TE, thioesterase. (C) Natural prodrug activation. ZmaL is proposed to catalyze the cleavage of the ZMA precursor molecule from ZmaB-bound alanine, which is further condensed to leucine and methionine to form metabolite B (blue). ZmaM is proposed to catalyze the separation of metabolite A (green) from ZMA (red).
Paper: A Polyketide Synthase Acyltransferase Domain Structure Suggests a Recognition Mechanism for Its Hydroxymalonyl-Acyl Carrier Protein Substrate. Hyunjun Park, et al. PLoS One. 2014;9(10):e110965. PMC4207774, F1
Pathway figure: A Polyketide Synthase Acyltransferase Domain Structure Suggests a Recognition Mechanism for Its Hydroxymalonyl-Acyl Carrier Protein Substrate
